Organism: Candida albicans SC5314
EC: 3.4.23.24
Specific function: Secreted aspartic peptidases (SAPs) are a group of ten acidic hydrolases considered as key virulence factors. These enzymes supply the fungus with nutrient amino acids as well as are able to degrade the selected host's proteins involved in the immune defense. Serves as a major regulator of MSB2-processing which activates CEK1 MAPK-signaling affecting biofilm formation and oropharyngeal candidiasis. Moreover, acts toward human hemoglobin though limited proteolysis to generate a variety of antimicrobial hemocidins, enabling to compete with the other microorganisms of the same physiological niche using the microbicidal peptides generated from the host protein.
Domains: Asp (PF00026)

## Associated metabolites
TRYPSINOGEN

## Gene Ontology
Biological process: proteolysis; pathogenesis; fungal-type cell wall organization
Cellular component: extracellular vesicle; fungal-type cell wall; extracellular region
Molecular function: aspartic-type endopeptidase activity

## References
PMID 15123810, PMID 17419877, PMID 24025428, PMID 21646240, PMID 22302440, PMID 23927842, PMID 9802014, PMID 23139737

Protein: Candidapepsin-8 (gene SAP8, UniProt Q5AEM6, HMDBP14607); also called ACP 8, Aspartate protease 8, Secreted aspartic protease 8